superpathway of phospholipid biosynthesis III (E. coli)

Organisms with evidence: Clostridium acetobutylicum, Escherichia coli str. K-12 substr. MG1655, Synechocystis sp. PCC 6803, Arabidopsis thaliana, Saccharomyces cerevisiae, Homo sapiens, Limnanthes douglasii, Streptococcus pneumoniae R6, Staphylococcus aureus, Bacillus subtilis, Triticum aestivum
Source: MetaCyc
The source copy stores no step order; order and directions below are inferred from shared metabolites.

Identifier: PHOSLIPSYN-PWY
Pathway class: Phospholipid Biosynthesis
Sub-pathways: cardiolipin biosynthesis III; CDP-diacylglycerol biosynthesis II; phosphatidylserine and phosphatidylethanolamine biosynthesis I; cardiolipin biosynthesis I; CDP-diacylglycerol biosynthesis I
Linked pathways: sn-glycerol 3-phosphate -> TRANS-ENZRXN-22; glycerone phosphate -> glycolysis I (from glucose 6-phosphate)
Expected taxonomic range: Enterobacterales
Key reactions: cardiolipin synthase; cardiolipin synthase

Reactions in order:
1. glycerone phosphate + NAD(P)H + H+ => sn-glycerol 3-phosphate + NAD(P)+ (EC 1.1.1.94; GLYC3PDEHYDROGBIOSYN-RXN)
   enzyme: glycerol-3-phosphate dehydrogenase [Clostridium acetobutylicum], encoded by gpsA (CA_C1712)
   enzyme: glycerol-3-phosphate dehydrogenase [Escherichia coli], encoded by gpsA (b3608); inhibited by sn-glycerol 3-phosphate (competitive), palmitoyl-CoA (noncompetitive), a long-chain fatty acyl-CoA; located in cytosol
   enzyme: glycerol-3-phosphate dehydrogenase [Synechocystis sp. PCC 6803], encoded by gpsA (slr1755)
2. an acyl-CoA + sn-glycerol 3-phosphate => a 1-acyl-sn-glycerol 3-phosphate + coenzyme A (EC 2.3.1.15; RXN-1381)
   enzyme: glycerol-3-phosphate O-acyltransferase [Arabidopsis thaliana], encoded by GPAT9 (At5g60620)
   enzyme: acyl-CoA:sn-glycerol-3-phosphate 1-O-acyltransferase [Escherichia coli], encoded by plsB (b4041); activated by Mg2+, spermidine; inhibited by L-glyceraldehyde 3-phosphate (competitive), 3,4,-dihydroxybutylphosphonate (mixed), ACP-MONOMER, DL-glyceraldehyde 3-phosphate (mixed), 1,3-propanediol-P (mixed), coenzyme A, diacetyl, phenylglyoxal, ethyleneglycol phosphate (mixed), glycerone phosphate (mixed), phosphate (competitive); located in inner membrane (sensu Gram-negative Bacteria)
   enzyme: glycerol-3-phosphate-O-acyltransferase [Saccharomyces cerevisiae], encoded by SCT1 (YBL011W), GPT2 (YKR067W)
   enzyme: glycerol 3-phosphate acyltransferase [Homo sapiens], encoded by GPAM (Q9HCL2); located in plasma membrane (sensu Animalia), mitochondrial inner membrane, mitochondrial outer membrane, mitochondrion
3. an acyl-[acyl-carrier protein] + sn-glycerol 3-phosphate => a 1-acyl-sn-glycerol 3-phosphate + a soluble [acyl-carrier protein] (EC 2.3.1.15; RXN-10462)
   enzyme: acyl-acp:sn-glycerol-3-phosphate 1-O-acyltransferase [Escherichia coli], encoded by plsB (b4041); located in inner membrane (sensu Gram-negative Bacteria)
   enzyme: acyl-acp:sn-glycerol-3-phosphate 1-O-acyltransferase [Arabidopsis thaliana], encoded by ATS1 (At1g32200)
   enzyme: acyl-acp:sn-glycerol-3-phosphate 1-O-acyltransferase [Homo sapiens], encoded by GPAM (Q9HCL2); located in plasma membrane (sensu Animalia), mitochondrial inner membrane, mitochondrial outer membrane, mitochondrion
   follows step 1
4. an acyl-CoA + a 1-acyl-sn-glycerol 3-phosphate => a 1,2-diacyl-sn-glycerol 3-phosphate + coenzyme A (EC 2.3.1.51; RXN-1623)
   enzyme: lysophosphatidate acyltransferase, gene not recorded
   enzyme: 1-acyl-sn-glycerol-3-phosphate acyltransferase epsilon [Homo sapiens], encoded by AGPAT5 (Q9NUQ2); located in membrane
   enzyme: 1-acyl-sn-glycerol-3-phosphate acyltransferase gamma [Homo sapiens], encoded by AGPAT3 (UNQ759/PRO1490)
   enzyme: acyl-CoA:1-acyl-sn-glycerol-3-phosphate 2-O-acyltransferase [Escherichia coli], encoded by plsC (b3018); located in inner membrane (sensu Gram-negative Bacteria)
   enzyme: 1-acyl-sn-glycerol-3-phosphate acyltransferase beta [Homo sapiens], encoded by AGPAT2 (O15120); located in membrane
   enzyme: 1-acyl-sn-glycerol-3-phosphate acyl transferase [Saccharomyces cerevisiae], encoded by SLC1 (YDL052C)
   enzyme: 1-acyl-sn-glycerol-3-phosphate acyltransferase delta [Homo sapiens], encoded by AGPAT4 (UNQ499/PRO1016)
   enzyme: 1-acyl-sn-glycero-3-phosphate acyltransferase [Homo sapiens], encoded by AGPAT1 (Q99943); located in endoplasmic reticulum membrane
   enzyme: lysophosphatidate acyltransferase [Limnanthes douglasii], encoded by LAT1, LAT2
   follows step 2
5. an acyl-[acyl-carrier protein] + a 1-acyl-sn-glycerol 3-phosphate => a 1,2-diacyl-sn-glycerol 3-phosphate + a soluble [acyl-carrier protein] (EC 2.3.1.51; 1-ACYLGLYCEROL-3-P-ACYLTRANSFER-RXN)
   enzyme: acyl-[acp]:1-acyl-sn-glycerol-3-phosphate 2-O-acyltransferase [Escherichia coli], encoded by plsC (b3018); located in inner membrane (sensu Gram-negative Bacteria)
   enzyme: lysophosphatidate acyltransferase [Arabidopsis thaliana], encoded by ATS2 (At4g30580)
   enzyme: 1-acyl-sn-gylcerol-3-phosphate acyl transferase [Saccharomyces cerevisiae], encoded by SLC1 (YDL052C)
   enzyme: 1-acylglycerol-3-phosphate acyltransferase [Streptococcus pneumoniae], encoded by plsC (spr1465)
   follows step 2, 3
6. CTP + a 1,2-diacyl-sn-glycerol 3-phosphate + H+ => a CDP-diacylglycerol + diphosphate (EC 2.7.7.41; CDPDIGLYSYN-RXN)
   enzyme: phosphatidate cytidylyltransferase [Arabidopsis thaliana], encoded by VTE5 (At5g04490); located in chloroplast membrane
   enzyme: phosphatidate cytidylyltransferase, gene not recorded (protein phosphatidate cytidylyltransferase 1)
   enzyme: CTP:phosphatidate cytidyltransferase [Escherichia coli], encoded by cdsA (b0175); located in inner membrane (sensu Gram-negative Bacteria)
   enzyme: CDP-diacylglycerol synthase [Arabidopsis thaliana], encoded by AT1G62430 (At1g62430); located in membrane
   enzyme: CDP-diacylglycerol synthase, gene not recorded
   enzyme: phosphatidate cytidylyltransferase [Staphylococcus aureus], encoded by cdsA (SAV1261)
   enzyme: phosphatidate cytidylyltransferase [Homo sapiens], encoded by CDS1; located in membrane, endoplasmic reticulum
   enzyme: phosphatidate cytidylyltransferase [Homo sapiens], encoded by CDS2; located in mitochondrial inner membrane
   follows step 4
7. a CDP-diacylglycerol + sn-glycerol 3-phosphate => CMP + 1-(3-sn-phosphatidyl)-sn-glycerol 3-phosphate + H+ (EC 2.7.8.5; PHOSPHAGLYPSYN-RXN)
   enzyme: phosphatidylglycerolphosphate synthase, gene not recorded; cofactors: Mn2+; activated by Triton X-100
   enzyme: CDP-diacylglycerol glycerol-3-phosphate 3-phosphatidyltransferase [Arabidopsis thaliana], encoded by PGPS1 (At2g39290); cofactors: Mn2+; activated by Triton X-100; inhibited by Ca2+
   enzyme: CDP-diacylglycerol--glycerol-3-phosphate 3-phosphatidyltransferase [Staphylococcus aureus], encoded by pgsA (Q2FZ11)
   enzyme: CDP-diacylglycerol--glycerol-3-phosphate 3-phosphatidyltransferase [Homo sapiens], encoded by PGS1 (Q32NB8)
   enzyme: phosphatidylglycerolphosphate synthase [Arabidopsis thaliana], encoded by PGPS2 (At3g55030); cofactors: Mn2+; activated by Triton X-100; inhibited by Ca2+
   enzyme: CDP-diacylglycerol—glycerol-3-phosphate 3-phosphatidyltransferase [Escherichia coli], encoded by pgsA (b1912); cofactors: Mg2+; inhibited by Ca2+, a CDP-diacylglycerol, a CDP-diacylglycerol (uncompetitive), L-glyceraldehyde 3-phosphate (competitive), sn-glycerol 3-phosphate; located in inner membrane (sensu Gram-negative Bacteria)
   follows step 1
8. 1-(3-sn-phosphatidyl)-sn-glycerol 3-phosphate + H2O => an L-1-phosphatidyl-sn-glycerol + phosphate (EC 3.1.3.27; PGPPHOSPHA-RXN)
   enzyme: phosphatidylglycerophosphatase [Staphylococcus aureus], encoded by pgpB (Q2FYL6)
   enzyme: phosphatidylglycerophosphatase [Escherichia coli], encoded by pgpB (b1278); located in inner membrane (sensu Gram-negative Bacteria), outer membrane (sensu Gram-negative Bacteria)
   enzyme: phosphatidylglycerolphosphate phosphatase, gene not recorded; cofactors: Mg2+; inhibited by Mn2+, Triton X-100
   enzyme: phosphatidylglycerophosphatase [Escherichia coli], encoded by pgpC (b2560); cofactors: Mg2+; inhibited by phosphate, Hg2+, sodium fluoride; located in inner membrane (sensu Gram-negative Bacteria)
   enzyme: phosphatidylglycerophosphatase [Escherichia coli], encoded by pgpA (b0418); cofactors: Mg2+; located in inner membrane (sensu Gram-negative Bacteria)
9. 2 L-1-phosphatidyl-sn-glycerol => a cardiolipin + glycerol (EC 2.7.8.41; CARDIOLIPSYN-RXN)
   enzyme: cardiolipin synthase [Escherichia coli], encoded by clsA (b1249); activated by a 1-phosphatidyl-1D-myo-inositol, a 3-sn-phosphatidyl-L-serine, phosphate, an L-1-phosphatidylethanolamine; inhibited by 1-stearoyl-2-stearoyl-sn-glycerol 3-phosphate, dipalmitoyl phosphatidate, 1,2-dimyristoyl-sn-glycerol 3-phosphate, a cardiolipin (allosteric); located in inner membrane (sensu Gram-negative Bacteria)
   enzyme: cardiolipin synthase [Escherichia coli], encoded by clsB (b0789); activated by phosphate; inhibited by a cardiolipin, a 1,2-diacyl-sn-glycerol 3-phosphate; located in cytosol, inner membrane (sensu Gram-negative Bacteria)
10. a CDP-diacylglycerol + L-serine => CMP + a 3-sn-phosphatidyl-L-serine + H+ (EC 2.7.8.8; PHOSPHASERSYN-RXN)
   enzyme: phosphatidylserine synthase [Escherichia coli], encoded by pssA (b2585); activated by Triton X-100, phosphatidylglycerolphosphate (1-palmitoyl, 2-oleoyl), a cardiolipin; located in cytosol, inner membrane (sensu Gram-negative Bacteria)
   enzyme: CDP-diacylglycerol:L-serine O-phophatidyltransferase, gene not recorded (protein phosphatidylserine synthase)
   enzyme: phosphatidylserine synthase [Bacillus subtilis], encoded by pssA (BSU02270); activated by Mn2+ (allosteric); located in plasma membrane (sensu Gram-positive Bacteria)
   enzyme: CDP-diacylglycerol:L-serine O-phophatidyltransferase [Triticum aestivum], encoded by PSS1
   follows step 6
11. a 3-sn-phosphatidyl-L-serine + H+ => an L-1-phosphatidylethanolamine + CO2 (EC 4.1.1.65; PHOSPHASERDECARB-RXN)
   enzyme: phosphatidylserine decarboxylase, encoded by PSD2, PSD3, PSD1
   enzyme: phosphatidylserine decarboxylase, gene not recorded (protein phosphatidylserine decarboxylase, β subunit + phosphatidylserine decarboxylase, α subunit); cofactors: a pyruvoyl cofactor; inhibited by cyanoborohydride, hydroxylamine, hydrazine, borohydride
   enzyme: phosphatidylserine decarboxylase [Homo sapiens], encoded by PISD
   enzyme: phosphatidylserine decarboxylase [Escherichia coli], encoded by psd
12. an L-1-phosphatidylethanolamine + an L-1-phosphatidyl-sn-glycerol => a cardiolipin + ethanolamine (EC 2.7.8.41; RXN0-7012)
   enzyme: cardiolipin synthase [Escherichia coli], encoded by clsC (b1046); located in membrane
   follows step 8

Genes (39): gpsA, GPAT9, plsB, SCT1, GPT2, GPAM, ATS1, AGPAT5, AGPAT3, plsC, AGPAT2, SLC1, AGPAT4, AGPAT1, LAT1, LAT2, ATS2, VTE5, cdsA, AT1G62430, CDS1, CDS2, PGPS1, pgsA, PGS1, PGPS2, pgpB, pgpC, pgpA, clsA, clsB, pssA, PSS1, PISD, PSD2, PSD3, PSD1, psd, clsC
